MetaCyc pathway: phenazine-1-carboxylate biosynthesis

19 reactions in ModelSEED biochemistry, ordered through shared intermediates.

1. rxn13801 | (2S)-2-amino-4-deoxychorismate:L-glutamate aminotransferase | L-Glutamine + Chorismate <=> L-Glutamate + 2-amino-2-deoxyisochorismic acid | EC 2.6.1.86; dG'0 -5.6 +/- 0.4 kcal/mol (eQuilibrator)
2. rxn13823 | RXN-9030.c | H2O + 2-amino-2-deoxyisochorismic acid => Pyruvate + trans-2,3-dihydro-3-hydroxyanthranilic acid | EC 3.3.2.15; dG'0 -10.7 +/- 0.8 kcal/mol (eQuilibrator)
3. rxn16553 | (5S,6S)-6-amino-5-hydroxycyclohexane-1,3-diene-1-carboxyate isomerase | trans-2,3-dihydro-3-hydroxyanthranilic acid <=> (1R,6S)-6-Amino-5-oxocyclohex-2-ene-1-carboxylate | EC 5.3.3.17
4. rxn41537 | unnamed reaction | 2 (1R,6S)-6-Amino-5-oxocyclohex-2-ene-1-carboxylate <=> H2O + H+ + (1R,5aS,6R)-4a-hydroxy-1,4,4a,5,5a,6,9,10a-octahydrophenazine-1,6-dicarboxylate
5. rxn43190 | unnamed reaction | (1R,5aS,6R)-4a-hydroxy-1,4,4a,5,5a,6,9,10a-octahydrophenazine-1,6-dicarboxylate => H2O + H+ + (1R,6R)-1,2,5,5a,6,7-hexahydrophenazine-1,6-dicarboxylate
6. rxn22318 | RXN-12021.c | O2 + H+ + (1R,6R)-1,2,5,5a,6,7-hexahydrophenazine-1,6-dicarboxylate => CO2 + H2O2 + (1R)-1,2,10,10a-tetrahydrophenazine-1-carboxylate
7. rxn22317 | phenazine-1-carboxylate | 2 Acceptor + (1R)-1,2,10,10a-tetrahydrophenazine-1-carboxylate <=> phenazine-1-carboxylic acid + 2 Donor-H2
8. rxn40907 | unnamed reaction | (10aS)-10,10a-dihydrophenazine-1-carboxylate <=> 5,10-dihydro-phenazine-1-carboxylate
9. rxn44877 | unnamed reaction | O2 + 5,10-dihydro-phenazine-1-carboxylate => H2O2 + phenazine-1-carboxylic acid
10. rxn41356 | unnamed reaction | O2 + 5,10-dihydrophenazine => H2O2 + 9,10-diazaanthracene
11. rxn41421 | unnamed reaction | O2 + (1R)-1,2,10,10a-tetrahydrophenazine-1-carboxylate => H2O2 + Phenazine-1,6-dicarboxylate
12. rxn42766 | unnamed reaction | O2 + H+ + (1R)-1,4,5,10-tetrahydrophenazine-1-carboxylate => CO2 + H2O2 + 5,10-dihydrophenazine
13. rxn42846 | unnamed reaction | O2 + (1R,10aS)-1,4,10,10a-tetrahydrophenazine-1-carboxylate => H2O2 + (10aS)-10,10a-dihydrophenazine-1-carboxylate | EC 1.10.3.16
14. rxn44976 | unnamed reaction | O2 + H+ + (1R,6R)-1,2,5,5a,6,7-hexahydrophenazine-1,6-dicarboxylate => CO2 + H2O2 + (1R,10aS)-1,4,10,10a-tetrahydrophenazine-1-carboxylate
15. rxn47402 | unnamed reaction | (1R,10aS)-1,4,10,10a-tetrahydrophenazine-1-carboxylate <=> (1R)-1,4,5,10-tetrahydrophenazine-1-carboxylate
16. rxn45225 | unnamed reaction | O2 + (1R)-1,4,5,10-tetrahydrophenazine-1-carboxylate => H2O2 + (10aS)-10,10a-dihydrophenazine-1-carboxylate
17. rxn46104 | unnamed reaction | O2 + (1R,10aS)-1,4,10,10a-tetrahydrophenazine-1,6-dicarboxylate => H2O2 + (5aS)-5,5a-dihydrophenazine-1,6-dicarboxylate
18. rxn47246 | unnamed reaction | O2 + (1R,6R)-1,2,5,5a,6,7-hexahydrophenazine-1,6-dicarboxylate => H2O2 + (1R,10aS)-1,4,10,10a-tetrahydrophenazine-1,6-dicarboxylate
19. rxn47950 | unnamed reaction | (1R)-1,2,10,10a-tetrahydrophenazine-1-carboxylate => (5aS)-5,5a-dihydrophenazine-1,6-dicarboxylate

Classes: Antibiotic Biosynthesis; Secondary Metabolite Biosynthesis